# pentaprenyl-diphosphate diphosphate-lyase [cyclizing, talaropentaene-forming]
KEGG reaction R13292

Equation
all-trans-Hexaprenyl diphosphate <=> Talaropentaene + Diphosphate

Compounds
* Diphosphate (C00013, H4P2O7)
* all-trans-Hexaprenyl diphosphate (C01230, C30H52O7P2)
* Talaropentaene (C22894)

Enzymes
* talaropentaene synthase (EC 4.2.3.220)
